UMP biosynthesis via de novo pathway in Methanococcus aeolicus (strain ATCC BAA-1280 / DSM 17508 / OCM 812 / Nankai-3)

Class: Pyrimidine metabolism

Sub-pathway: (S)-dihydroorotate from bicarbonate
Step 2 of 3: Aspartate carbamoyltransferase catalytic subunit, gene pyrB (Maeo_1339), UniProt A6UWP3, EC 2.1.3.2
  carbamoyl phosphate + L-aspartate = N-carbamoyl-L-aspartate + phosphate + H(+) [RHEA:20013]
  Function: Catalyzes the condensation of carbamoyl phosphate and aspartate to form carbamoyl aspartate and inorganic phosphate, the committed step in the de novo pyrimidine nucleotide biosynthesis pathway.
  Evidence for the pathway: by sequence model
